# GNAI1-RGS14, Gi-signalling regulatory complex
Organism: Homo sapiens
Complex Portal accession: CPX-24856
Also called: GNAI1-RGS14, Gi-signalling gate-keeping complex
Assembly: Heterodimer

A multifunctional signalling assembly in which RGS14 binds GDP-GNAI1₁ stabilizes it in its inactive state and coordinates cross-talk between heterotrimeric G-protein and Ras/MAPK signalling pathways. The complex acts as a regulator of Gi-mediated signalling in neurons and other tissues. GDP-GNAI1 binding to RGS14 also prevents the latters association with centrosomes. GDP-GNAI1 binding results in the translocation of RGS14 from the cytoplasm to the plasma membrane where it acts as a scaffold and regulator of G-protein signalling; translocation switches RGS14's from a potential structural role in centrosomal organization to a dynamic signalling role at the cell surface.

Properties: RGS14’s highly conserved Asp-Gln-Arg triad within its 19-amino-acid GoLoco motif interacts specifically with GDP-bound GNAI1, preventing both GDP release and reassembly with GNB1-GNGT1, thereby allowing continued GNB1-GNGT1-effector interactions in the absence of GNAI1 activation. RGS14's RGS domain is also involved in GNAI binding.

Gene Ontology: regulation of G protein-coupled receptor signaling pathway (GO:0008277); plasma membrane (GO:0005886); centrosome (GO:0005813)

Components:
- RGS14 (Regulator of G protein signaling 14, UniProt O43566), 1 copy
- GNAI1 (Guanine nucleotide-binding protein G(i) subunit alpha-1, UniProt P63096), 1 copy

Rhea reactions: RHEA:19669
PDB structures: 2XNS, 3ONW, 3QI2
hu.MAP: huMAP3_00466.1
Evidence: physical interaction evidence used in manual assertion (ECO:0000353); wwpdb:2OM2
References: PMID 22383884, PMID 21388199, PMID 11976690, PMID 17635935